L-proline biosynthesis in Glycine max (Soybean) (Glycine hispida)

Class: Amino-acid biosynthesis

Sub-pathway: L-proline from L-glutamate 5-semialdehyde
Step 1 of 1: Pyrroline-5-carboxylate reductase, UniProt P17817, EC 1.5.1.2
  L-proline + NADP(+) = (S)-1-pyrroline-5-carboxylate + NADPH + 2 H(+) [RHEA:14109]
  L-proline + NAD(+) = (S)-1-pyrroline-5-carboxylate + NADH + 2 H(+) [RHEA:14105]
  Location: Cytoplasm
